Abl1
Organism: Mus musculus
Protein name: Tyrosine-protein kinase ABL1

Ligands in cell-cell communication lists:
Bmp8b (Bone morphogenetic protein 8B): listed by Ding 2016
Ctnnb1 (Catenin beta-1): listed by Ding 2016
Efna5 (Ephrin-A5): listed by Ding 2016
Npvf (Pro-FMRFamide-related neuropeptide VF): listed by Ding 2016
Rb1 (Retinoblastoma-associated protein): listed by Ding 2016